Organism: Plasmodium falciparum 3D7
Source: Malaria Parasite Metabolic Pathways (MPMP)

Roles in the map and the genes that fill them:
- Cbf5 (EC 5.4.99.-): PF3D7_1417500 (H/ACA ribonucleoprotein complex subunit 4, putative)
- Gar1: PF3D7_1309500 (H/ACA ribonucleoprotein complex subunit 1, putative)
- Nhp2: PF3D7_1123900 (13 kda ribonucleoprotein-associated protein, putative)
- Nop10: PF3D7_1433000 (H/ACA ribonucleoprotein complex subunit 3, putative)
- snoRNA: PF3D7_1424500 (small nucleolar RNA snoR27); PF3D7_1425100 (small nucleolar RNA snoR31)
- tRNA pseudouridine synthase (EC 4.2.1.70): PF3D7_0219500 (pseudouridine synthase, putative)
- tRNA pseudouridine synthase (EC 5.4.99.12): PF3D7_0511500 (RNA pseudouridylate synthase, putative); PF3D7_0516300 (tRNA pseudouridine synthase, putative); PF3D7_0730100 (tRNA pseudouridine synthase D, putative); PF3D7_0804600 (tRNA pseudouridine synthase, putative); PF3D7_0908700 (tRNA pseudouridine synthase, putative); PF3D7_1018000 (tRNA pseudouridine synthase, putative); PF3D7_1035000 (U2 snRNA/tRNA pseudouridine synthase, putative); PF3D7_1228500 (RNA pseudouridylate synthase, putative)

The pathway described above is: Schematic depiction of pseudouridylation

Category: Genetic Information Processing > Transcription - RNA modification and degradation
